Hypoxia-inducible factors as essential regulators of inflammation
Hypoxia-inducible factors as essential regulators of inflammation. Hongxia Z. Imtiyaz, et al. Curr Top Microbiol Immunol. ;345:105-120. PMC3144567, Figure 1

In macrophages, LPS induces HIF protein synthesis and stabilization in a TLR4/MyD88-dependent fashion. The signaling pathways for LPS-induced HIF stabilization possibly involve ROS, inhibition of PHDs, MAPK, NF-κB and/or unknown factors (X). Upon HIF protein accumulation, it translocates to the nucleus and stimulates expression of classical HIF target genes, inflammatory cytokines/chemokines, and TLR4. TLR4 further enhances HIF expression and transcriptional activity, resulting in a positive feedback loop. Together with the LPS-TLR4 pathway, hypoxia itself stabilizes HIF protein via inhibiting PHDs, serving to amplify HIF-mediated inflammatory responses during infection and O2 deprivation.

Possible Homo sapiens genes, matched automatically to the figure's text: CXCL6, CXCL11, CXCL9, HIF1A, EPAS1, CXCL5, PF4, PPBP, IRF6, CXCL12, TLR4, ARNT2, NFKB1, CXCL14, CXCL8, CXCL3, CXCL10, MYD88, ARNT, CXCL1, CXCL13, CXCL2, HIF3A
